# Zanamivir hydrate (JAN)
KEGG drug D01937
Also called: Relenza (TN)

[Properties]
* Formula: C12H20N4O7. xH2O

[Efficacy]
* Antiviral, Neuraminidase inhibitor

[Targets]
* Influenza A/B virus neuraminidase

[Pathways of the targets]
* Viral genome structure (ko03230)
* Influenza A (ko05164)

[Class]
* Antiviral
* DG03029  Anti-influenza virus agent
* DG02842  Neuraminidase inhibitor

[Classification]
* Anatomical Therapeutic Chemical (ATC) classification > J ANTIINFECTIVES FOR SYSTEMIC USE > J05 ANTIVIRALS FOR SYSTEMIC USE > J05A DIRECT ACTING ANTIVIRALS > J05AH Neuraminidase inhibitors > J05AH01 Zanamivir
* USP drug classification > Antivirals > Anti-influenza Agents > Zanamivir
* Therapeutic category of drugs in Japan > 6  Agents against pathologic organisms and parasites > 62  Chemotherapeutics > 625  Antivirals > 6250  Antivirals
* Drug groups > Antiviral > DG03029  Anti-influenza virus agent > DG02842  Neuraminidase inhibitor > DG00664  Zanamivir
* Drug classes > Antiviral > DG03029  Anti-influenza virus agent
* Antimicrobials > Antivirals > Virus release inhibitor > Neuraminidase inhibitor

[Comment]
* Therapeutic category: 6250
* ATC code: J05AH01
* Chemical structure group: DG00664
* Product (DG00664): D00902<US> D01937<JP>

[Cross-references]
* PubChem: 7848999
* LigandBox: D01937
